MNXR184918: reaction in the MetaNetX namespace

Reaction: RNase II poly-A substrate mRNA + H2O = RNase II substrate with no poly-A tail + AMP
Not balanced or not checked.
Compounds:
- RNase II poly-A substrate mRNA (MNXM21622; metacycM:RNASE-II-POLY-A-SUBSTRATE-MRNA)
- H2O (WATER; mnx:WATER), H2O, charge 0, SMILES [H]O[H]
- RNase II substrate with no poly-A tail (MNXM21623; metacycM:RNASE-II-SUBSTRATE-WITH-NO-POLY-A-TAIL)
- AMP (MNXM728294; chebi:456215), C10H12N5O7P, charge -2, SMILES NC1=NC=NC2=C1N=CN2[C@@H]1O[C@H](COP(=O)([O-])[O-])[C@@H](O)[C@H]1O

The same reaction in each source database:
- ModelSEED rxn43021: H2O + RNASE-II-POLY-A-SUBSTRATE-MRNA = AMP + RNASE-II-SUBSTRATE-WITH-NO-POLY-A-TAIL
